# PARP1 (poly(ADP-ribose) polymerase 1)

Organism: Homo sapiens
Source: OmniPath curated transcription factor targets

Targets, with the resources that list them (26):
- HTR1A (5-hydroxytryptamine receptor 1A): TRRUST; PMID 21990073
- BRCA2 (BRCA2 DNA repair associated): HTRIdb, TRRUST; PMID 18990703
- IFNG (interferon gamma): TRRUST; PMID 17177976
- FN1 (fibronectin 1): TRRUST; PMID 22223884
- VIM (vimentin): TRRUST; PMID 17720873
- BCL2 (BCL2 apoptosis regulator): TRRUST; PMID 20564216
- RELA (RELA proto-oncogene, NF-kB subunit): TRRUST; PMID 16026317
- JUN (Jun proto-oncogene, AP-1 transcription factor subunit): TRRUST; PMID 16026317
- EPHX1 (epoxide hydrolase 1): ORegAnno; PMID 25992604
- CDKN1A (cyclin dependent kinase inhibitor 1A): TRRUST; PMID 20711239
- SNAI1 (snail family transcriptional repressor 1): TRRUST; PMID 21577210
- CDH1 (cadherin 1): TRRUST; PMID 18773488, 21577210
- NFKB1 (nuclear factor kappa B subunit 1): TRRUST; PMID 16026317
- FBN1 (fibrillin 1): TRRUST; PMID 23860323
- FOXO1 (forkhead box O1): TRRUST; PMID 19281796
- THBD (thrombomodulin): TRRUST; PMID 21489980
- E2F1 (E2F transcription factor 1): TRRUST; PMID 14627987
- SMARCB1 (SWI/SNF related BAF chromatin remodeling complex subunit B1): TRRUST; PMID 17616514
- DNAAF4 (dynein axonemal assembly factor 4): TRRUST; PMID 18445785
- CXCL1 (C-X-C motif chemokine ligand 1): TRRUST; PMID 11112786
- IFNAR1 (interferon alpha and beta receptor subunit 1): TRRUST; PMID 19501422
- SH3BP2 (SH3 domain binding protein 2): TRRUST; PMID 22820184
- HFE (homeostatic iron regulator): TRRUST; PMID 24184271
- IL10 (interleukin 10): TRRUST; PMID 20181890
- SERPINE1 (serpin family E member 1): TRRUST; PMID 22159350
- SERPINF1 (serpin family F member 1): TRRUST; PMID 18312852
